Glycan: (Gal)1 (GlcNAc)4 (Man)3
KEGG glycan G05311

Properties
* Mass: 1479.4
* Composition: (Gal)1 (GlcNAc)4 (Man)3

Cross-references
* CCSD
* GlyTouCan: G21311PN
* JCGGDB: JCGG-STR011567
